A lipid-related gene of Rattus norvegicus (LIPID MAPS Proteome Database).

Summary: catalyzes the interconversion of 3-cis-dodecenoyl-CoA and 2-trans-dodecenoyl-CoA in fatty acid beta oxidation [RGD, Feb 2006]
Similarity: Belongs to the enoyl-CoA hydratase/isomerase family
KEGG pathways: Fatty acid degradation
Reactome pathways: Fatty acid, triacylglycerol, and ketone body metabolism; Metabolism; Metabolism of lipids and lipoproteins; Mitochondrial Fatty Acid Beta-Oxidation; mitochondrial fatty acid beta-oxidation of unsaturated fatty acids
GO function: dodecenoyl-CoA delta-isomerase activity (IEA)
GO component: extracellular vesicular exosome (IEA); mitochondrial inner membrane (IEA)
Domains: ClpP/crotonase-like domain; Crotonase_core_superfam; Enoyl-CoA hydratase/isomerase, conserved site

Name of this entry: Eci1, enoyl-CoA delta isomerase 1 (Rattus norvegicus).